# serine/threonine-protein phosphatase 2A regulatory subunit B
KEGG ortholog K04354
Symbol: PPP2R2

[Pathways]
- mRNA surveillance pathway (map03015)
- Sphingolipid signaling pathway (map04071)
- Cell cycle - yeast (map04111)
- PI3K-Akt signaling pathway (map04151)
- AMPK signaling pathway (map04152)
- Adrenergic signaling in cardiomyocytes (map04261)
- Cornified envelope formation (map04382)
- Hippo signaling pathway (map04390)
- Hippo signaling pathway - fly (map04391)
- Tight junction (map04530)
- T cell receptor signaling pathway (map04660)
- Dopaminergic synapse (map04728)
- Chagas disease (map05142)
- Hepatitis C (map05160)
- Human papillomavirus infection (map05165)

[Diseases]
- Spinocerebellar ataxia (SCA) (H00063)

[Functional classification]
- KEGG Orthology (KO) > Brite Hierarchies > Protein families: metabolism > Protein phosphatases and associated proteins
- KEGG Orthology (KO) > Brite Hierarchies > Protein families: genetic information processing > Messenger RNA biogenesis
- KEGG Orthology (KO) > Brite Hierarchies > Protein families: genetic information processing > Chromosome and associated proteins
- Protein phosphatases and associated proteins > Protein serine/threonine phosphatases > Phosphoprotein phosphatases (PPPs) > Protein phosphatase-2 (PP2A) > Regulatory subunits
- Messenger RNA biogenesis > Eukaryotic type > mRNA surveillance and transport factors > Surveillance factors > Protein phosphatase 2A
- Chromosome and associated proteins > Eukaryotic type > Centromeric chromatin formation proteins > Other centromeric chromatin formation proteins > PP2A (protein phosphatase 2A)

[Genes in model organisms]
- Homo sapiens (human): PPP2R2A, PPP2R2B, PPP2R2C, PPP2R2D
- Mus musculus (house mouse): Ppp2r2c, Ppp2r2d, Ppp2r2a, Ppp2r2b
- Drosophila melanogaster (fruit fly): tws
- Caenorhabditis elegans (nematode): sur-6
- Saccharomyces cerevisiae (budding yeast): CDC55
- Arabidopsis thaliana (thale cress): ATB_BETA, B_ALPHA
- Rattus norvegicus (rat): Ppp2r2a, Ppp2r2c, Ppp2r2d, Ppp2r2b
- Danio rerio (zebrafish): ppp2r2ba, ppp2r2ca, ppp2r2ab, ppp2r2d, ppp2r2aa, ppp2r2bb, ppp2r2cb
- Schizosaccharomyces pombe (fission yeast): pab1

[Cross-references]
- GO: 0008601

[References]
- Mayer RE et al. Structure of the 55-kDa regulatory subunit of protein phosphatase 2A: evidence for a neuronal-specific isoform. Biochemistry 30:3589-97 (1991) PMID:1849734
- Hu P et al. Molecular cloning and mapping of the brain-abundant B1gamma subunit of protein phosphatase 2A, PPP2R2C, to human chromosome 4p16. Genomics 67:83-6 (2000) doi:10.1006/geno.2000.6219
- Chen HF et al. Identification and functional analysis of variant haplotypes in the 5'-flanking region of protein phosphatase 2A-Bdelta gene. PLoS One 7:e35524 (2012) doi:10.1371/journal.pone.0035524
